Pathway figure: Schematic diagram of this study
Paper: PMC12105125
Automatic matches of the figure's words to Homo sapiens gene names (unchecked): PC, TNF, IL6, CXCL10, IRF3
